Bergapten (cpd01097) in ModelSEED biochemistry

formula C12H8O4, charge 0, mass 216.0; SMILES COc1c2ccoc2cc2oc(=O)ccc12; InChIKey BGEBZHIAGXMEMV-UHFFFAOYSA-N

Synonyms: 4-methoxy-7H-furo[3,2-g][1]benzopyran-7-one; 4-methoxy-7H-furo[3,2-g]chromen-7-one; 5-Methoxyfuranocoumarin; 5-Methoxypsoralen; 5-methoxyfuranocoumarin; 5-methoxypsoralen; 5-methoxypsoralene; O-methylbergaptol

KEGG C01557; MetaCyc 5-METHOXYFURANOCOUMARIN; ChEBI 18293

Formed in:
- S-Adenosyl-L-methionine + Bergaptol <=> S-Adenosyl-homocysteine + Bergapten (rxn02068, EC 2.1.1.69)
Consumed in:
- Bergapten <=> 8-hydroxybergapten (rxn28484)